LIMA1 (Homo sapiens): relations recorded in PhosphoSitePlus

LIMA1 has its phosphorylation controlled by MAPK3 [PMID 15302935, 16565220, 16674116, 17287340, 17446864, 17924679 and 50 more].